# Ceramide glucosyltransferase
Class: enzyme

Members:
UDP-glucose ceramide glucosyltransferase: UGCG (UDP-glucose ceramide glucosyltransferase)